Organism: Homo sapiens
Source: MitoCarta3.0 (Rath et al. 2021, PMID:33174596)

Members (6):
- DCXR (dicarbonyl and L-xylulose reductase): (matrix)
- GLYCTK (glycerate kinase): (matrix)
- LDHAL6B (lactate dehydrogenase A like 6B): (matrix)
- LDHD (lactate dehydrogenase D): (inner membrane)
- NEU4 (neuraminidase 4): (outer membrane)
- RPIA (ribose 5-phosphate isomerase A): (matrix)

Further genes annotated to more specific terms (67):
ABHD11, ACAA2, ACAT1, ACLY, ACO2, ACOD1, AUH, BDH1, CLYBL, CS, D2HGDH, DLAT, DLD, DLST, FAHD1, FH, GOT2, GPD2, HADHB, HMGCL, HMGCS2, IDH2, IDH3A, IDH3B, IDH3G,
KGD4, L2HGDH, MCEE, MDH2, ME2, ME3, MMUT, MPC1, MPC1L, MPC2, OGDH, OGDHL, OXCT1, OXCT2, PC, PCCA, PCCB, PCK2, PDHA1, PDHA2, PDHB, PDHX, PDK1, PDK2, PDK3,
PDK4, PDP1, PDP2, PDPR, SDHA, SDHB, SDHC, SDHD, SFXN5, SLC25A1, SLC25A10, SLC25A11, SLC25A12, SLC25A13, SUCLA2, SUCLG1, SUCLG2

Mitochondrial pathway: Carbohydrate metabolism
Parent terms: is a Metabolism
Child terms with annotated genes: TCA cycle (20); Pyruvate metabolism (16); Gluconeogenesis (9); Malate-aspartate shuttle (6); TCA-associated (15); Itaconate metabolism (6); Ketone metabolism (8); Propanoate metabolism (4); Glycerol phosphate shuttle (1)
